MNXR172897: (R,R)-butanediol dehydrogenase

Reaction: NADH + Unknown = butane-1,2-diol + NAD(+)
Not balanced or not checked.
EC numbers: 1.1.1.4 ((R,R)-butanediol dehydrogenase)

The same reaction in each source database:
- SABIO-RK 15124: NAD+ + 1,2-Butanediol = Unknown + NADH + H+
